Ciprofloxacin
Mus musculus, Comparative Toxicogenomics Database, MeSH D002939

Ciprofloxacin results in increased expression of mRNA:
- Abcc3, Nr0b2, Slco1b2 (PMID 24657338)
- Abcc4 (PMID 22162766)
- Il3 (PMID 11125792)

Ciprofloxacin results in decreased expression of mRNA:
- Abcc2, Fgf15, Slc51b (PMID 24657338)

Ciprofloxacin results in increased expression of protein:
- Csf2, Il3 (PMID 11125792)
- Abcc4 (PMID 22162766)

Ciprofloxacin results in decreased expression of protein:
- Cxcl2, Il1b, Tnf (PMID 18197910)

Ciprofloxacin results in decreased activity of protein:
- Pon1 (PMID 16880604)

Interactions in context:
- ABCC4 protein results in increased export of Ciprofloxacin (PMID 19307362)
- [Ciprofloxacin results in increased expression of ABCC4 protein] which results in decreased uptake of Ciprofloxacin (PMID 22162766)
- [Atorvastatin co-treated with Ciprofloxacin] results in increased expression of GPT protein (PMID 29679711)
- Buthionine Sulfoximine promotes the reaction [[Atorvastatin co-treated with Ciprofloxacin] results in increased expression of GPT protein] (PMID 29679711)
- [Buthionine Sulfoximine co-treated with Atorvastatin co-treated with Ciprofloxacin] results in increased expression of LCN2 mRNA (PMID 29679711)
- [Buthionine Sulfoximine co-treated with Atorvastatin co-treated with Ciprofloxacin] results in increased secretion of MB protein (PMID 29679711)
- [Buthionine Sulfoximine co-treated with Atorvastatin co-treated with Ciprofloxacin] results in increased expression of MIR133B mRNA (PMID 29679711)
- [Buthionine Sulfoximine co-treated with Atorvastatin co-treated with Ciprofloxacin] results in increased expression of MIR206 mRNA (PMID 29679711)
- [Buthionine Sulfoximine co-treated with Atorvastatin co-treated with Ciprofloxacin] results in increased expression of XIRP1 mRNA (PMID 29679711)

Effects on cell and tissue processes:
- [Ciprofloxacin co-treated with Metronidazole] inhibits the reaction [Cadmium Chloride results in increased adipose tissue development] (PMID 27634282)
- [Buthionine Sulfoximine co-treated with Atorvastatin co-treated with Ciprofloxacin] results in increased vacuole organization, in Kidney Tubules, Proximal, Cytoplasm (PMID 29679711)
